Reaction: Reduced acceptor + Carboxylate = an aldehyde + Acceptor + H2O
Not balanced or not checked.
Compounds:
- Reduced acceptor (MNXM1102419; keggC:C00030)
- Carboxylate (MNXM739615; keggC:C00060), CO2*, charge -1, SMILES [*]C(=O)[O-]
- an aldehyde (MNXM277; chebi:17478), CHO*, charge 0, SMILES [*]C=O
- Acceptor (MNXM8975; keggC:C00028)
- H2O (WATER; mnx:WATER), H2O, charge 0, SMILES [H]O[H]

The same reaction in each source database:
- KEGG: Aldehyde + Acceptor + H2O <=> Carboxylate + Reduced acceptor

Names: aldehyde:acceptor oxidoreductase; carboxylate reductase; aldehyde dehydrogenase (FAD-independent)
EC numbers: 1.2.99.6 (carboxylate reductase); 1.2.99.7 (aldehyde dehydrogenase (FAD-independent))
Source identifiers: KEGG R00544
MetaNetX MNXR146960
